Reaction: a (2E)-12-methyltridec-2-enoyl-[acp] + H(+) + NADPH = a 12-methyltridecanoyl-[acp] + NADP(+)
Mass and charge balanced.
Compounds:
- a (2E)-12-methyltridec-2-enoyl-[acp] (MNXM1133786; metacycM:12-Methyltridec-2-enoyl-ACPs), C28H49N3O9PS*2, charge -1, SMILES [*]N[C@@H](COP(=O)([O-])OCC(C)(C)[C@@H](O)C(=O)NCCC(=O)NCCSC(=O)/C=C/CCCCCCCCC(C)C)C([*])=O
- H(+) (MNXM1; mnx:PROTON), H, charge 1, SMILES [H+]
- NADPH (MNXM738702; chebi:57783), C21H26N7O17P3, charge -4, SMILES NC(=O)C1=CN([C@@H]2O[C@H](COP(=O)([O-])OP(=O)([O-])OC[C@H]3O[C@@H](N4C=NC5=C4N=CN=C5N)[C@H](OP(=O)([O-])[O-])[C@@H]3O)[C@@H](O)[C@H]2O)C=CC1
- a 12-methyltridecanoyl-[acp] (MNXM1133788; metacycM:12-methyltridecanoyl-ACPs), C28H51N3O9PS*2, charge -1, SMILES [*]N[C@@H](COP(=O)([O-])OCC(C)(C)[C@@H](O)C(=O)NCCC(=O)NCCSC(=O)CCCCCCCCCCC(C)C)C([*])=O
- NADP(+) (MNXM5; chebi:58349), C21H25N7O17P3, charge -3, SMILES NC(=O)C1=CC=C[N+]([C@@H]2O[C@H](COP(=O)([O-])OP(=O)([O-])OC[C@H]3O[C@@H](N4C=NC5=C4N=CN=C5N)[C@H](OP(=O)([O-])[O-])[C@@H]3O)[C@@H](O)[C@H]2O)=C1

The same reaction in each source database:
- MetaCyc: a 12-methyltridecanoyl-[acp] + NADP+ <= a (2E)-12-methyltridec-2-enoyl-[acp] + NADPH + H+

Names: enoyl-[acyl-carrier-protein] reductase (NADPH, Si-specific); enoyl-[acyl-carrier-protein] reductase
EC numbers: 1.3.1.10 (enoyl-[acyl-carrier-protein] reductase (NADPH, Si-specific)); 1.3.1.104 (enoyl-[acyl-carrier-protein] reductase)
Source identifiers: MetaCyc RXN-21700
MetaNetX MNXR193345
